Candidate Homo sapiens genes, from OCR of the figure and alias matching: IFIT3, XPC, IFNAR1, IFNAR2, STAT1, STAT2, IFIT1, ISG15, MX2, MX1, STAT3

Caption: Hypothetical model of Type I interferon pathway activation via JAK/STAT signaling in XPC-deficient keratinocytes. Schematic representation of a proposed mechanism by which Type I IFN signaling is selectively activated in XPC knockout (KO) keratinocytes. Type I interferons signal through the heterodimeric IFNAR1/IFNAR2 receptor complex, which undergoes conformational changes upon ligand binding, initiating phosphorylation of Tyk2 and JAK1. This leads to the activation of STAT1 and STAT2, and occasionally STAT3 via JAK kinases. Activated STATs dimerize to form transcriptionally active complexes. The STAT1–STAT2 heterodimer associates with IRF9 to form ISGF3, which translocates to the nucleus and binds to interferon-stimulated response elements (ISREs), inducing expression of pro-inflammatory genes such as MX1, MX2, IFIT1, IFIT3, and ISG15. STAT1 and STAT3 homodimers can also independently bind to gamma-activated sequence (GAS) elements to modulate similar inflammatory responses
Paper: Type I interferon signaling defines a novel disease signature in xeroderma pigmentosum C human keratinocytes. Ali Nasrallah, et al. Sci Rep. 2026;16(NA). PMC12910064, F9
Pathway figure: Type I interferon pathway activation via JAK/STAT signaling in XPC-deficient keratinocytes
